Ectoine biosynthesis in Rhodococcus erythropolis (strain PR4 / NBRC 100887)

Class: Amine and polyamine biosynthesis

Sub-pathway: L-ectoine from L-aspartate 4-semialdehyde
Step 3 of 3: L-ectoine synthase, gene ectC (RER_37870), UniProt C1A1L0, EC 4.2.1.108
  (2S)-4-acetamido-2-aminobutanoate = L-ectoine + H2O [RHEA:17281]
  Function: Catalyzes the circularization of gamma-N-acetyl-alpha,gamma-diaminobutyric acid (ADABA) to ectoine (1,4,5,6-tetrahydro-2-methyl-4-pyrimidine carboxylic acid), which is an excellent osmoprotectant.
  Evidence for the pathway: by sequence model
